UBR2 (Homo sapiens): relations recorded in Comparative Toxicogenomics Database
This database curates links between chemicals and genes. Its gene-to-gene pairs are inferred by rule, often only because both genes are linked to the same chemical, so the cited papers may not show a direct effect.

UBR2 has its state changed by AQP7 [PMID 11972053, 32406909]; AQP9 [PMID 11972053, 19341753, 32406909]; AS3MT [PMID 28537708, 32406909]; CTSL [PMID 23968587, 32406909]; GSTO1 [PMID 16930657, 32406909]; PNP [PMID 12928150, 19248796, 32406909]; SLCO1B1 [PMID 16479312, 32406909].
UBR2 is affected by (-)-demecolcine [PMID 23649840]; (-)-epigallocatechin 3-gallate [PMID 22079256]; 17beta-estradiol [PMID 22217510]; 2,3,7,8-tetrachlorodibenzodioxine [PMID 19684285, 33387578]; Arsenic [PMID 25304211]; Resveratrol [PMID 23557933]; Silver [PMID 26551752]; Vincristine [PMID 23649840]; Zinc deficiency [PMID 18593933]; acrylamide [PMID 32763439]; aflatoxin B1 [PMID 30157460]; all-trans-retinoic acid [PMID 33167477]; arsenite(3-) [PMID 32406909]; atrazine [PMID 22378314]; benzo[a]pyrene diol epoxide I [PMID 19150397]; caffeine [PMID 35688186]; cobalt dichloride [PMID 19320972, 19376846, 24386269]; copper(II) sulfate [PMID 19549813]; coumarin [PMID 35688186]; endosulfan [PMID 26615145]; ethyl methanesulfonate [PMID 23649840]; methyl methanesulfonate [PMID 23649840]; norethisterone acetate [PMID 22217510]; paracetamol [PMID 21420995]; potassium chromate [PMID 22079256].
UBR2 is affected by sodium arsenite [PMID 33939924].
UBR2 is in a complex with CAPRIN1; G3BP1.